Pathway: nitric oxide reduction
Organism: Citrobacter koseri (strain ATCC BAA-895 / CDC 4225-83 / SGSC4696)

Class: Nitrogen metabolism

Member: Anaerobic nitric oxide reductase transcription regulator NorR, gene norR (CKO_04063), UniProt A8ANR6
  Function: Required for the expression of anaerobic nitric oxide (NO) reductase, acts as a transcriptional activator for at least the norVW operon. Activation also requires sigma-54.
  Evidence for the pathway: by sequence model
Member: Anaerobic nitric oxide reductase flavorubredoxin, gene norV (CKO_04064), UniProt A8ANR7
  Cofactors: Fe cation, FMN
  Location: Cytoplasm
  Function: Anaerobic nitric oxide reductase; uses NADH to detoxify nitric oxide (NO), protecting several 4Fe-4S NO-sensitive enzymes. Has at least 2 reductase partners, only one of which (NorW, flavorubredoxin reductase) has been identified. NO probably binds to the di-iron center; electrons enter from the NorW at rubredoxin and are transferred sequentially to the FMN center and the di-iron center. Also able to function as an aerobic oxygen reductase.
  Evidence for the pathway: by sequence model
Member: Nitric oxide reductase FlRd-NAD(+) reductase, gene norW (CKO_04065), UniProt A8ANR8, EC 1.18.1.-
  2 reduced [nitric oxide reductase rubredoxin domain] + NAD(+) + H(+) = 2 oxidized [nitric oxide reductase rubredoxin domain] + NADH [RHEA:42960]
  Cofactors: FAD
  Location: Cytoplasm
  Function: One of at least two accessory proteins for anaerobic nitric oxide (NO) reductase. Reduces the rubredoxin moiety of NO reductase.
  Evidence for the pathway: by sequence model
